ANGEL1 (Homo sapiens): relations recorded in Comparative Toxicogenomics Database
This database curates links between chemicals and genes. Its gene-to-gene pairs are inferred by rule, often only because both genes are linked to the same chemical, so the cited papers may not show a direct effect.

ANGEL1 is affected by 17beta-estradiol [PMID 23019147]; Arsenic [PMID 25304211]; CGP 52608 [PMID 28238834]; acrylamide [PMID 32763439]; aflatoxin B1 [PMID 27153756]; aristolochic acid A [PMID 33212167]; atrazine [PMID 22378314]; benzo[a]pyrene [PMID 27901495]; disodium selenite [PMID 18175754]; diuron [PMID 35967413]; doxorubicin [PMID 29803840]; sodium arsenite [PMID 34032870]; valproic acid [PMID 25979313].
ANGEL1 is in a complex with RORA.